Pathway figure: SLC transporters in determining T cell fate
Paper: Solute Carrier transporters in tumor metabolism and immune modulation: implications for therapy. Jialin Zhou, et al. J Transl Med. 2026;24(NA). PMC13101115, F4
Candidate Homo sapiens genes, from OCR of the figure and alias matching: SLC7A5, ATF4, SLC7A11, CD36, SLC7A1

Caption: Roles of SLC transporters in determining T cell fate.(A) Glucose and lactate transport. GLUT1 supports T cell survival via the PI3K/AKT pathway. MCT1 activity is linked to NFAT1-driven PD-1 expression and the exhausted state. MCT11 (SLC16A11) is a marker of terminal exhaustion. (B) Amino acid transport and redox regulation. Leucine (via SLC7A5/SLC7A8), glutamine (via SLC38A2), and arginine (via SLC7A1) transporters converge on mTORC1 signaling to influence memory differentiation and cytokine production. Separately, the SLC7A11 system, transcriptionally regulated by ATF4, maintains glutathione levels to regulate sensitivity to ferroptosis. (C) Fatty acid transport. CD36-mediated fatty acid uptake promotes lipid peroxidation and ferroptosis in conventional T cells. In tumor-infiltrating regulatory T cells (Tregs), CD36 engagement enhances mitochondrial metabolism via PPAR-β signaling
